Organism: Acidithiobacillus ferrooxidans (strain ATCC 23270 / DSM 14882 / CIP 104768 / NCIMB 8455) (Ferrobacillus ferrooxidans (strain ATCC 23270))

Member: Phosphomethylpyrimidine synthase, gene thiC (AFE_0948), UniProt B7J7C4, EC 4.1.99.17
  5-amino-1-(5-phospho-beta-D-ribosyl)imidazole + S-adenosyl-L-methionine = 4-amino-2-methyl-5-(phosphooxymethyl)pyrimidine + CO + 5'-deoxyadenosine + formate + L-methionine + 3 H(+) [RHEA:24840]
  Cofactors: [4Fe-4S] cluster
  Function: Catalyzes the synthesis of the hydroxymethylpyrimidine phosphate (HMP-P) moiety of thiamine from aminoimidazole ribotide (AIR) in a radical S-adenosyl-L-methionine (SAM)-dependent reaction.
  Evidence for the pathway: by sequence model
Member: Thiazole synthase, gene thiG (AFE_0643), UniProt B7J5U0, EC 2.8.1.10
  [ThiS sulfur-carrier protein]-C-terminal-Gly-aminoethanethioate + 2-iminoacetate + 1-deoxy-D-xylulose 5-phosphate = [ThiS sulfur-carrier protein]-C-terminal Gly-Gly + 2-[(2R,5Z)-2-carboxy-4-methylthiazol-5(2H)-ylidene]ethyl phosphate + 2 H2O + H(+) [RHEA:26297]
  Location: Cytoplasm
  Function: Catalyzes the rearrangement of 1-deoxy-D-xylulose 5-phosphate (DXP) to produce the thiazole phosphate moiety of thiamine. Sulfur is provided by the thiocarboxylate moiety of the carrier protein ThiS. In vitro, sulfur can be provided by H(2)S.
  Evidence for the pathway: by sequence model

Sub-pathway: thiamine phosphate from 4-amino-2-methyl-5-diphosphomethylpyrimidine and 4-methyl-5-(2-phosphoethyl)-thiazole
Step 1 of 1: Thiamine-phosphate synthase, gene thiE (AFE_3304), UniProt B7JBI2, EC 2.5.1.3
  2-[(2R,5Z)-2-carboxy-4-methylthiazol-5(2H)-ylidene]ethyl phosphate + 4-amino-2-methyl-5-(diphosphooxymethyl)pyrimidine + 2 H(+) = thiamine phosphate + CO2 + diphosphate [RHEA:47844]
  2-(2-carboxy-4-methylthiazol-5-yl)ethyl phosphate + 4-amino-2-methyl-5-(diphosphooxymethyl)pyrimidine + 2 H(+) = thiamine phosphate + CO2 + diphosphate [RHEA:47848]
  4-methyl-5-(2-phosphooxyethyl)-thiazole + 4-amino-2-methyl-5-(diphosphooxymethyl)pyrimidine + H(+) = thiamine phosphate + diphosphate [RHEA:22328]
  Cofactors: Mg(2+)
  Function: Condenses 4-methyl-5-(beta-hydroxyethyl)thiazole monophosphate (THZ-P) and 2-methyl-4-amino-5-hydroxymethyl pyrimidine pyrophosphate (HMP-PP) to form thiamine monophosphate (TMP).
  Evidence for the pathway: by sequence model

Pathway: thiamine diphosphate biosynthesis (cofactor biosynthesis) in Acidithiobacillus ferrooxidans (strain ATCC 23270 / DSM 14882 / CIP 104768 / NCIMB 8455) (Ferrobacillus ferrooxidans (strain ATCC 23270)).
